Ortholog: electron transfer flavoprotein-quinone oxidoreductase
KEGG ortholog K00313
Symbol: fixC
EC: 1.5.5.-

## Functional classification
* KEGG Orthology (KO) > Not Included in Pathway or Brite > Unclassified: metabolism > Enzymes with EC numbers

## Genes in model organisms
* Escherichia coli K-12 MG1655: fixC, ydiS, ygcN

## Cross-references
* COG: COG0644

## References
* Sperotto RA et al. The electron transfer flavoprotein fixABCX gene products from Azospirillum brasilense show a NifA-dependent promoter regulation. Curr Microbiol 49:267-73 (2004) doi:10.1007/s00284-004-4318-3
